Regulon: L20_leader regulon
Species: Streptococcus pyogenes M1 GAS
Database: RegPrecise 3
Biological process: Ribosome biogenesis
Regulator family: RF00558
Regulog: L20_leader - Streptococcaceae
Regulator type: RNA regulatory element
Size: 3 genes in 1 operons
Method: comparative genomics reconstruction; positions are relative to the first gene's start codon

Regulated operons:
Operon infC-rpmI-rplT
  Element: GAGAAAAGTAGAAGT... at -137 (score 77.8)
  infC (SPy0804): Translation initiation factor 3
  rpmI (SPy0805): LSU ribosomal protein L35p
  rplT (SPy0806): LSU ribosomal protein L20p
